Interplay between autophagy and cGAS-STING signaling and its implications for cancer
The interplay between autophagy and cGAS-STING signaling and its implications for cancer. Maximilian Schmid, et al. Front Immunol. 2024;15:1356369. PMC11039819, F4

STING signaling is linked to autophagy. STING directly induces the formation of autophagosomes at the ERGIC in a WIPI2-dependent manner utilizing the ERGIC as a membrane source. This process is independent of “canonical” upstream autophagic machinery such as ULK1 or VPS34. However, STING itself is not degraded this way but rather by microautophagy where it is packaged into clathrin-coated vesicles from the Golgi by AP-1. These vesicles are directly taken up by lysosomes thereby terminating STING signaling. Alternatively, upon activation by cGAMP, STING can be transported to neighbouring cells inside non-canonical RAB22A-dependent autophagosomes that fuse with endosomes. The emerging new vesicle can inactivate Rab7, thereby escaping lysosomal degradation and allowing STING pathway activation in surrounding tissues.

Text mining of the figure suggests these Homo sapiens genes: TSG101, VPS4A, FOS, FOSB, JUN, JUNB, JUND, CARD16, STING1, MAP1LC3A, RAB22A
